sch210971 and sch210972 biosynthesis

Organisms with evidence: Hapsidospora irregularis
Source: MetaCyc
The source copy stores no step order; order and directions below are inferred from shared metabolites.

Identifier: PWY-7702
Pathway class: Antibiotic Biosynthesis; Polyketide Biosynthesis
Expected taxonomic range: Fungi

Reaction steps:
1. 4-hydroxy-4-methyl-L-glutamate + ATP + 11 H+ + 8 malonyl-CoA + 8 NADPH + 3 S-adenosyl-L-methionine => Dieckmann product 2 + AMP + 8 CO2 + 8 coenzyme A + diphosphate + 6 H2O + 8 NADP+ + 3 S-adenosyl-L-homocysteine (EC 2.3.1.-; RXN-16959)
   enzyme: sch210971/2 synthetase [Hapsidospora irregularis], encoded by tasS, tasC
2. Dieckmann product 2 => sch210971 (EC 5.5.1.-; RXN-16961)
   enzyme: enzyme [Hapsidospora irregularis], encoded by tasS
3. Dieckmann product 2 => sch210972 (EC 5.5.1.-; RXN-16962)
   enzyme: sch 210972 synthase [Hapsidospora irregularis], encoded by tasS
   follows step 1

Genes (2): tasS, tasC
